Caption: Mechanisms of phytochemical‐mediated protection against methotrexate (MTX)‐induced‐hepatotoxicity: This figure summarizes the protective role of phytochemicals in hepatotoxicity, highlighting their ability to modulate key molecular pathways. Phytochemicals attenuate inflammation by suppressing pro‐inflammatory cytokines (e.g., TNF‐α, IL‐6) and inhibiting NF‐κB activation. They regulate apoptosis by modulating Bcl‐2 family proteins and caspase activity, while enhancing antioxidant defenses through Nrf2‐mediated upregulation of enzymes like SOD and GSH
Paper: Pharmacological Mechanisms of Phytochemicals and Pharmaceutical Agents in Protecting Against Methotrexate‐Induced Liver Injury. Bushra Zia, et al. Oxid Med Cell Longev. 2026;2026(NA). PMC13062665, F3
Pathway figure: Phytochemical‐mediated protection against methotrexate (MTX)‐induced‐hepatotoxicity: This figure summarizes the protective role of phytochemicals in hepatotoxicity, highlighting their ability to modulate key molecular pathways
